Organism: Mus musculus

Ligands in cell-cell communication lists:
1. Adam10 (Disintegrin and metalloproteinase domain-containing protein 10): listed by CellTalkDB, LIANA mouse consensus; PMID 30013551
2. App (Amyloid-beta precursor protein): listed by CellTalkDB, LIANA mouse consensus; PMID 28066176

Receptor: Tspan15
Protein name: Tetraspanin-15